Ortholog: sperm-associated antigen 4
KEGG ortholog K21875
Symbol: SPAG4, SUN4

Functional classification:
- KEGG Orthology (KO) > Brite Hierarchies > Protein families: genetic information processing > Chromosome and associated proteins
- KEGG Orthology (KO) > Brite Hierarchies > Protein families: signaling and cellular processes > Cilium and associated proteins
- Chromosome and associated proteins > Eukaryotic type > Centrosome formation proteins > LINC complex
- Cilium and associated proteins > Motile cilia and associated proteins > Sperm associated proteins

Genes in model organisms:
- Homo sapiens (human): SPAG4
- Mus musculus (house mouse): Spag4
- Rattus norvegicus (rat): Spag4

References:
- Kennedy C et al. Human sperm associated antigen 4 (SPAG4) is a potential cancer marker. Cell Tissue Res 315:279-83 (2004) doi:10.1007/s00441-003-0821-2
